# Serine/threonine-protein kinase TNNI3K (gene TNNI3K, UniProt Q59H18, HMDBP08826, locus 1p31.1); also called Cardiac ankyrin repeat kinase, TNNI3-interacting kinase

Organism: Homo sapiens
EC: 2.7.11.1
Location: Nucleus; Cytoplasm
General function: Involved in protein kinase activity
Specific function: May play a role in cardiac physiology
Domains: Ank (PF00023), Pkinase_Tyr (PF07714)

## Associated metabolites
Magnesium

## Gene Ontology
Function: transferase activity; binding; catalytic activity; protein kinase activity; purine nucleoside binding; adenyl nucleotide binding; adenyl ribonucleotide binding; nucleoside binding; atp binding; kinase activity; transferase activity, transferring phosphorus-containing groups
Process: metabolic process; protein amino acid phosphorylation; phosphorylation; cellular metabolic process; phosphate metabolic process; phosphorus metabolic process

## References
PMID 15815621, PMID 15489334, PMID 17974005, PMID 16959974, PMID 17344846, PMID 12721663